Organism: Rattus norvegicus

Ligands in cell-cell communication lists:
Adgrl1 (Adhesion G protein-coupled receptor L1): listed by ConnectomeDB2025; PMID 22262843
C1ql2: listed by ConnectomeDB2025; inferred from the human pair; PMID 38358390
Cbln1 (Cerebellin-1): listed by ConnectomeDB2025; inferred from the human pair; PMID 36205393
Cbln2 (Cerebellin-2): listed by ConnectomeDB2025; inferred from the human pair; PMID 36205393
Clstn3 (Calsyntenin-3): listed by ConnectomeDB2025; inferred from the human pair; PMID 32434929
Dag1: listed by ConnectomeDB2025; inferred from the human pair; PMID 36997523
Lrrtm1 (Leucine-rich repeat transmembrane neuronal protein 1): listed by ConnectomeDB2025; PMID 20519524
Lrrtm2 (Leucine-rich repeat transmembrane neuronal protein 2): listed by ConnectomeDB2025; PMID 20519524
Nlgn1 (Neuroligin-1): listed by ConnectomeDB2025; PMID 8576240
Nlgn2 (Neuroligin-2): listed by ConnectomeDB2025; PMID 8576240
Nlgn3 (Neuroligin-3): listed by ConnectomeDB2025; PMID 8576240
Nxph1 (Neurexophilin-1): listed by ConnectomeDB2025; inferred from the human pair; PMID 31566781, 9856994
Nxph3 (Neurexophilin-3): listed by ConnectomeDB2025; inferred from the human pair; PMID 31566781, 9856994

Receptor: Nrxn3
Protein name: Neurexin-3